Curated chemical-gene interactions, Comparative Toxicogenomics Database
Organism: Mus musculus

The compound results in decreased activity of protein:
- Ache (PMID 623676)

Effects on cell and tissue processes:
- [Ibuprofen binds to the compound analog] which results in decreased response to toxic substance, in Ear, Skin (PMID 21319177)
- [[Ibuprofen binds to the compound analog] which results in decreased response to toxic substance] which results in decreased susceptibility to 2-chloroethyl ethyl sulfide, in Ear, Skin (PMID 21319177)
- [[Ibuprofen binds to the compound analog] which results in decreased response to toxic substance] which results in decreased susceptibility to Tetradecanoylphorbol Acetate, in Ear, Skin (PMID 21319177)
- [Indomethacin binds to the compound analog] which results in decreased response to toxic substance, in Ear, Skin (PMID 21319177)
- [[Indomethacin binds to the compound analog] which results in decreased response to toxic substance] which results in decreased susceptibility to 2-chloroethyl ethyl sulfide, in Ear, Skin (PMID 21319177)

Compound: Neostigmine (MeSH D009388)
